(1'S,5'S)-5'-Hydroxyaverantin
KEGG compound C20500
Also called: (1'S,5'S)-Hydroxyaverantin

[Properties]
* Formula: C20H20O8
* Exact mass: 388.1158
* Mol weight: 388.37

[Reactions]
* (1'S,5'S)-5'-Hydroxyaverantin + NAD+ <=> 5'-Oxoaverantin + NADH + H+ (R10310, EC 1.1.1.352)
* (1'S)-Averantin + [Reduced NADPH---hemoprotein reductase] + Oxygen <=> (1'S,5'S)-5'-Hydroxyaverantin + [Oxidized NADPH---hemoprotein reductase] + H2O (R10317, EC 1.14.14.116, 1.14.13.174)

[Pathways]
* Aflatoxin biosynthesis (map00254)
* Metabolic pathways (map01100)
* Biosynthesis of secondary metabolites (map01110)

[Modules]
* Aflatoxin biosynthesis, malonyl-CoA => aflatoxin B1 (M00937)

[Cross-references]
* PubChem: 172232249
